Proanthocyanidins
Mus musculus, Comparative Toxicogenomics Database, MeSH D044945

Proanthocyanidins results in decreased expression of mRNA:
- Bcl2l11, Casp3 (PMID 29205955)

Proanthocyanidins results in increased activity of protein:
- Cat (PMID 29205955)

Interactions in context:
- Proanthocyanidins inhibits the reaction [Cadmium results in decreased activity of ACHE protein] (PMID 25463594)
- Proanthocyanidins inhibits the reaction [3-chloroperbenzoic acid results in increased activity of ODC1 protein] (PMID 7653998)

Effects on cell and tissue processes:
- Proanthocyanidins results in increased positive regulation of glutathione peroxidase activity, in Ovary (PMID 29205955)
- Proanthocyanidins results in increased positive regulation of reactive oxygen species metabolic process, in Ovary (PMID 29205955)
- [Proanthocyanidins results in increased positive regulation of reactive oxygen species metabolic process] which results in decreased abundance of Reactive Oxygen Species, in Ovary (PMID 29205955)
- Proanthocyanidins results in increased positive regulation of superoxide dismutase activity, in Ovary (PMID 29205955)
